Pathway figure: LncRNAs regulate glutamine metabolism in cancer
Paper: Glutamine Metabolism: Molecular Regulation, Biological Functions, and Diseases. Mudasir A. Kumar, et al. MedComm (2020). 2025 Jul;6(7). PMC12188105, F2
Automatic matches of the figure's words to Homo sapiens gene names (unchecked): IDH1-AS1, HIF1A, UCA1, CCAT2, GLS, HOTTIP, ATF4, HOTAIR, TUG1

Caption: LncRNAs regulate glutamine metabolism in cancer. (A) In intrahepatic cholangiocarcinoma. IncRNA TUG1 has been shown to increase glutamine metabolism by inhibiting miR‐145and thereby preventing the degradation of mitochondrial protein Sirtuin 3 (Sirt3) mRNA enables GDH to become deacetylated, which enhances its activity. (B) HOTAIR regulates GLS expression by acting as a competing endogenous RNA (ceRNA) for the miRNA‐126‐5p, thus altering the glutamine metabolism process of glioma and promoting the development of tumor growth. (C) OIPS‐AS1 functions as a miR‐217 sponge to increase the expression of GLS, thereby upregulating glutaminolysis, contributing to the malignant development of melanoma tumors. (D) (lincRNA‐p21), which downregulated in cancer and increase glutamine metabolism and increase expression of GLS even though the mechanisms are still unknown. (E) In prostate cancer. IncRNA IDH1 antisense RNA1 (IDH1‐AS1) enhances IDH1 enzymatic activity at the posttranslational level by facilitating IDH1 homodimerization, resulting in increased production of α‐ketoglutarate (α‐KG). (F) UCA1 acts as a sponge for miR‐16, impairing canonical miR‐16 binding to the 3'UTR of GLS2 mRNA and preventing GLS2 mRNA degradation and is transcriptionally upregulated by HIF‐1a under hypoxia. thereby contributing glutamine metabolism in bladder cancer. (G) EPB41L4A‐AS1 eventually inhibits glycolysis and glutaminolysis in cancer cells by reducing HIF‐1α protein levels and inactivated downstream p‐elF20/ATF4 pathway but Low expression of the IncRNA EPB41L4A‐AS1, is involved in glutaminolysis. (H) Overexpression of CCAT2 predominantly G allele in the CC cells increases intracellular and extracellular glutamate, which correlates with the high activity of GLS. (I) In pancreatic cancer, IncRNA GLS‐AS expression is downregulated and participates in cancer metabolism, which is regulated by the c‐Myc transcriptional factor, thereby increasing the expression of GLS2. Reciprocal feedback, where GLS‐AS overexpression inhibited GLS expression and decreased c‐Myc protein levels in a proteasome‐dependent way. (J) HOTTIP overexpression raises GLS1 expression levels and enhances glutamine metabolism, and there occurs a suppression of IncRNA HOTTIP induced by miR‐192. miR‐204
